Possible Homo sapiens genes, matched automatically to the figure's text: ADIPOR1, ADIPOR2, APPL1, PDK1, PTEN
Possible Mus musculus genes, matched automatically to the figure's text: Ad, Adipor1, Adipor2, Appl1, Pdk1, Acc, Pten

Caption: Schematic representation of adiponectin signal transduction implicating a cross talk with the insulin signaling pathway: Insulin and adiponectin interact with their respective receptors, which trigger a cascade of signaling events. Metabolic actions of the insulin are mainly carried out by PI3K/AKT pathway, resulting in increased protein synthesis, lipogenesis, glucose uptake and utilization, glycogen synthesis, and reduced lipolysis and gluconeogenesis. Interaction of adiponectin with its receptors (Adipo R1 and R2) results in the activation of multiple signaling pathways including IRS1/2, AMPK, and p38 MAPK. Activation of IRS1/2 by adiponectin signaling is a major mechanism by which adiponectin sensitizes insulin action in insulin responsive tissues.
Paper: Adiponectin, a Therapeutic Target for Obesity, Diabetes, and Endothelial Dysfunction. Arunkumar E. Achari, et al. Int J Mol Sci. 2017 Jun;18(6):1321. PMC5486142, F2
Pathway figure: Adiponectin signal transduction implicating a cross talk with the insulin signaling pathway: Insulin and adiponectin interact with their respective receptors, which trigger a cascade of signaling events
